Current knowledge on the immune system of octocorals
Host-microbe interactions in octocoral holobionts - recent advances and perspectives. Jeroen A. J. M. van de Water, et al. Microbiome. 2018;6:64. PMC5880021, F4

Current knowledge on the immune system of octocorals. (I) Microbe-associated molecular patterns (MAMP) are recognized by pattern recognition receptors (PRR), which subsequently activate signaling cascades that induce (II) expression of genes involved in the immune system. (III) Immune effector molecules are produced and secreted, including antimicrobial peptides (AMP). (IV) Chitinases degrade chitin, an important component of the cell wall of fungi. (V) The host also uses protease inhibitors to neutralize protease virulence factors secreted by pathogenic microbes. (VI) One of the main immune system components is the prophenoloxidase (proPO)-activating pathway. It is activated following the binding of MAMPs to their respective binding proteins (BP), leading to the activation of a protease cascade that ultimately cleaves proPO into PO. Subsequently, PO oxidizes phenolic compounds (e.g., dihydroxidephenylalanine) that undergo further non-enzymatic reactions to form a microbe-immobilizing barrier of melanin. Cytotoxic molecules are also formed during this process. Octocorals are also known to possess lectins, which can be used in (VII) the lectin-complement system that leads to the deposition of complement C3 on the target microbe, and/or to (VIII) aggregate microbes into large aggregates. Both systems facilitate (IX) the rapid phagocytosis of microbes following binding to lectin, C3-receptors or various scavenger PRRs. Once internalized, the phagosome matures and becomes microbicidal with (X) bacterial cell wall degrading lysozyme as well as AMPs and oxidative burst of reactive oxygen species (ROS). (XI) The ROS may be also damaging to the host cell and antioxidant enzymes, such as superoxide dismutase (SOD) and peroxidase (POX), are used to neutralize it
